Candidate Homo sapiens genes, from OCR of the figure and alias matching: GLA, GANAB, PRKCSH, SEC63, PC, MTOR, SIRT1

Caption: Diagram of the localization of the polycystic kidney disease (PKD) proteins, the pathways implicated in its pathogenesis, and putative therapeutic targets. The polycystin-1 (PC1) and polycystin-2 (PC2), associated with autosomal dominant polycystic kidney disease (ADPKD), and FPC and DIZP1L, associated with autosomal recessive polycystic kidney disease (ARPKD), are ciliary proteins and have functions in relation with the primary cilia. GANAβ [associated with ADPKD and autosomal dominant polycystic liver disease (ADPLD)], together with the classical genes of the ADPLD, PRKCSH, and Sec63, is localized in the endoplasmic reticulum (ER) and plays a role in the translocation and folding of the protein maturation. PC1 and PC2 form a receptor–channel complex in the cilium and is implicated in the Ca2+pathway. PC2 also regulates intracellular calcium in the ER. PC mutations result in deregulation of Ca2+ leading an increase in cAMP and upregulation of the PKA and MAPK pathways. Abbreviations: RyR, ryanodine receptor; IP3R, IP3 receptor; PDE, phosphodiesterase; AC-VI, adenylyl cyclase 6; Gs and Gi, guanosine nucleotide-binding proteins; V2R, V2 receptor; cAMP, cyclic AMP; PKA, protein kinase A; MAPK, MAP kinases; SIRT1, sirtuin 1.
Paper: The Genetic and Cellular Basis of Autosomal Dominant Polycystic Kidney Disease—A Primer for Clinicians. Adrián Cordido, et al. Front Pediatr. 2017;5:279. PMC5741702, Figure 2
Pathway figure: Localization of the polycystic kidney disease (PKD) proteins, the pathways implicated in its pathogenesis, and putative therapeutic targets
